CBLL1: pathway-derived functional interactions
Reactome functional interaction network. Organism: Homo sapiens.

- CBLL1 acts on [activation, same complex, shared input] CDH1, CTNNB1.
- CBLL1 acts on [catalysis, same complex, shared input] RPS27A, UBA52, UBB, UBC.
- CBLL1 is functionally linked, without direction, to [shared input] CTNND1.